A lipid-related gene of Mus musculus (LIPID MAPS Proteome Database).

EC Number: 2.7.11.16
Catalytic Activity: ATP + [G-protein-coupled receptor] = ADP + [G- protein-coupled receptor] phosphate.
Disruption Phenotype: Deficient mice show significant altered central dopamine receptors regulation, deficient lymphocyte chemotaxis and increased acute inflammation and neutrophil chemotaxis. {ECO:0000269 PubMed:12032308, ECO:0000269 PubMed:12718862, ECO:0000269 PubMed:14634128}.
Function: Specifically phosphorylates the activated forms of G protein-coupled receptors. Such receptor phosphorylation initiates beta-arrestin-mediated receptor desensitization, internalization, and signaling events leading to their desensitization. Seems to be involved in the desensitization of D2-like dopamine receptors in striatum and chemokine receptor CXCR4 which is critical for CXCL12-induced cell chemotaxis (By similarity). Phosphorylates rhodopsin (RHO) (in vitro) and a non G-protein-coupled receptor, LRP6 during Wnt signaling (in vitro) (By similarity). {ECO:0000250}.
Similarity: Belongs to the protein kinase superfamily. AGC Ser/Thr protein kinase family. GPRK subfamily. {ECO:0000305}.
Similarity: Contains 1 AGC-kinase C-terminal domain. {ECO:0000305}.
Similarity: Contains 1 protein kinase domain. {ECO:0000255 PROSITE-ProRule:PRU00159}.
Similarity: Contains 1 RGS domain. {ECO:0000255 PROSITE- ProRule:PRU00171}.
Subcellular Location: Membrane; Lipid-anchor.
Tissue Specificity: Expressed in the brain in striatal neurons. {ECO:0000269 PubMed:12718862}.
KEGG pathways: Chemokine signaling pathway; Endocytosis; Morphine addiction
GO function: ATP binding (IEA)
GO process: termination of G-protein coupled receptor signaling pathway (IEA); Wnt signaling pathway (IEA)
GO component: membrane (IEA); FG-protein coupled receptor kinase activity (IEA)
Domains: AGC-kinase, C-terminal; GPCR kinase; Protein kinase, ATP binding site; Protein kinase domain; Protein kinase-like domain; Regulat_G_prot_signal_superfam; Serine/threonine/dual specificity protein kinase, catalytic domain; Serine/threonine-protein kinase, active site

Together, these records describe Grk6, G protein-coupled receptor kinase 6 (Mus musculus).